PHYH (Phytanoyl-CoA dioxygenase, peroxisomal, O14832), Homo sapiens
============================================================

Lipid metabolism enzyme curated in SwissLipids (SLP:000001017). Curated reactions: 16.

- O2 + 2-oxoglutarate + 3-methylpalmitoyl-CoA(4-) => CO2 + succinate + 2-hydroxy-3-methylhexadecanoyl-CoA [RHEA:44001]
- 2-oxoglutarate + phytanoyl-CoA + O2 => 2-hydroxyphytanoyl-CoA + succinate + CO2 [RHEA:16066]
- 1 O2 + 1 2-oxoglutarate + 1 hexadecanoyl-CoA => 1 Succinate + 1 CO2 + 1 2-hydroxyhexadecanoyl-CoA [RHEA:54597]
- 1 2-oxoglutarate + 1 O2 + 1 octanoyl-CoA => 1 2-hydroxyoctanoyl-CoA + 1 Succinate + 1 CO2 [RHEA:54601]
- 1 decanoyl-CoA + 1 2-oxoglutarate + 1 O2 => 1 CO2 + 1 2-hydroxydecanoyl-CoA + 1 Succinate [RHEA:54605]
- 1 2-oxoglutarate + 1 5-methylhexanoyl-CoA + 1 O2 => 1 2-hydroxy-3-methylbutanoyl-CoA + 1 CO2 + 1 Succinate [RHEA:54613]
- 1 2-oxoglutarate + 1 O2 + 1 heptadecanoyl-CoA => 1 CO2 + 1 2-hydroxyheptadecanoyl-CoA + 1 Succinate [RHEA:54617]
- 1 2-oxoglutarate + 1 O2 + 1 eicosanoyl-CoA => 1 2-hydroxyeicosanoyl-CoA + 1 CO2 + 1 Succinate [RHEA:54621]
- 1 O2 + 1 2-oxoglutarate + 1 octadecanoyl-CoA => 1 CO2 + 1 Succinate + 1 2-hydroxyoctadecanoyl-CoA [RHEA:54625]
- 1 dodecanoyl-CoA + 1 O2 + 1 2-oxoglutarate => 1 2-hydroxydodecanoyl-CoA + 1 Succinate + 1 CO2 [RHEA:54629]
- 1 O2 + 1 tetradecanoyl-CoA + 1 2-oxoglutarate => 1 2-hydroxytetradecanoyl-CoA + 1 Succinate + 1 CO2 [RHEA:54633]
- 1 2-oxoglutarate + 1 O2 + 1 hexanoyl-CoA => 1 CO2 + 1 2-hydroxyhexanoyl-CoA + 1 Succinate [RHEA:55173]
- 1 O2 + 1 2-oxoglutarate + 1 butanoyl-CoA => 1 2-hydroxybutanoyl-CoA + 1 Succinate + 1 CO2 [RHEA:55177]
- 1 2-oxoglutarate + 1 3-methylnonanoyl-CoA + 1 O2 => 1 CO2 + 1 2-hydroxy-3-methylnonanoyl-CoA + 1 Succinate [RHEA:55181]
- 1 3-methylundecanoyl-CoA + 1 O2 + 1 2-oxoglutarate => 1 2-hydroxy-3-methylundecanoyl-CoA + 1 CO2 + 1 Succinate [RHEA:55185]
- 1 2-oxoglutarate + 1 O2 + 1 3-methyldodecanoyl-CoA => 1 Succinate + 1 2-hydroxy-3-methyldodecanoyl-CoA + 1 CO2 [RHEA:55193]